Coenzyme A biosynthesis in Methanothermobacter thermautotrophicus (strain ATCC 29096 / DSM 1053 / JCM 10044 / NBRC 100330 / Delta H) (Methanobacterium thermoautotrophicum)

Class: Cofactor biosynthesis

Member: GTP-dependent dephospho-CoA kinase, gene MTH_266, UniProt O26366, EC 2.7.1.237
  3'-dephospho-CoA + GTP = GDP + CoA + H(+) [RHEA:61156]
  Evidence for the pathway: by sequence model
Member: Phosphopantetheine adenylyltransferase, gene coaD (MTH_1896), UniProt O27918, EC 2.7.7.3
  (R)-4'-phosphopantetheine + ATP + H(+) = 3'-dephospho-CoA + diphosphate [RHEA:19801]
  Location: Cytoplasm
  Function: Reversibly transfers an adenylyl group from ATP to 4'-phosphopantetheine, yielding dephospho-CoA (dPCoA) and pyrophosphate.
  Evidence for the pathway: by sequence model
Member: Probable L-tyrosine/L-aspartate decarboxylase, gene mfnA (MTH_1116), UniProt O27188, EC 4.1.1.11, 4.1.1.25
  L-tyrosine + H(+) = tyramine + CO2 [RHEA:14345]
  L-aspartate + H(+) = beta-alanine + CO2 [RHEA:19497]
  Cofactors: pyridoxal 5'-phosphate
  Evidence for the pathway: by sequence model
